MNXR95348: Acyl-CoA: diacylglycerol acyltransferase (18:3(5Z,9Z,12Z))

Reaction: 1,2-Diacyl-sn-glycerol (1-(11Z)-octadecenoyl,2-(9Z)-octadecenoyl, 18:1(11Z)/18:1(9Z)) (MNXM145566) + Pinolenyl-coa (MNXM145692) = Triacylglycerol (18:1(11Z)/18:1(9Z)/18:3(5Z,9Z,12Z)) (MNXM146643) + CoA (MNXM727276)
Not balanced or not checked.
Compounds:
- 1,2-Diacyl-sn-glycerol (1-(11Z)-octadecenoyl,2-(9Z)-octadecenoyl, 18:1(11Z)/18:1(9Z)) (MNXM145566; biggM:12dgr18111Z1819Z)
- Pinolenyl-coa (MNXM145692; biggM:pacoa)
- Triacylglycerol (18:1(11Z)/18:1(9Z)/18:3(5Z,9Z,12Z)) (MNXM146643; biggM:tag18111Z1819Z1835Z9Z12Z)
- CoA (MNXM727276; chebi:57287), C21H32N7O16P3S, charge -4, SMILES CC(C)(COP(=O)([O-])OP(=O)([O-])OC[C@H]1O[C@@H](N2C=NC3=C2N=CN=C3N)[C@H](O)[C@@H]1OP(=O)([O-])[O-])[C@@H](O)C(=O)NCCC(=O)NCCS

The same reaction in each source database:
- BiGG ACOADAGAT18111Z1819Z1835Z9Z12Z (Acyl-CoA: diacylglycerol acyltransferase (18:3(5Z,9Z,12Z))): Coenzyme A + Triacylglycerol (18:1(11Z)/18:1(9Z)/18:3(5Z,9Z,12Z)) = 1,2-Diacyl-sn-glycerol (1-(11Z)-octadecenoyl,2-(9Z)-octadecenoyl, 18:1(11Z)/18:1(9Z)) + Pinolenyl-coa
- ModelSEED rxn34827 (acyl-CoA: diacylglycerol acyltransferase (18:3(5Z,9Z,12Z)); R_ACOADAGAT18111Z1819Z1835Z9Z12Z): 1,2-Diacyl-sn-glycerol (1-(11Z)-octadecenoyl,2-(9Z)-octadecenoyl, 18:1(11Z)/18:1(9Z)) + pinolenyl-coa = CoA + Triacylglycerol (18:1(11Z)/18:1(9Z)/18:3(5Z,9Z,12Z))
